# LYN
Organism: Homo sapiens
Modification: phosphorylation
Protein name: Tyrosine-protein kinase Lyn

Substrates and sites (the sources may list a subunit or partner of the modifying enzyme):
- ABL1: Tyr70 [PhosphoSite]; Tyr89 [PhosphoSite]; Tyr115 [PhosphoSite]; Tyr128 [PhosphoSite]; Tyr134 [HPRD, PhosphoSite, phosphoELM]; Tyr139 [PhosphoSite]; Tyr147 [PhosphoSite]; Tyr158 [PhosphoSite]; Tyr172 [PhosphoSite]; Tyr185 [PhosphoSite]; Tyr191 [PhosphoSite]; Tyr204 [HPRD, PhosphoSite, phosphoELM]; Tyr215 [PhosphoSite]; Tyr226 [NCI-PID, PhosphoSite; PMID 11847100, 16076903, 16787943]; Tyr234 [PhosphoSite]; Tyr245 [HPRD, PhosphoSite, phosphoELM]; Tyr393 [NCI-PID, PhosphoSite; PMID 11847100, 16076903, 16787943]; Tyr412 [HPRD, PhosphoSite, phosphoELM]
- ACLY: Tyr131 [PhosphoSite]; Tyr227 [PhosphoSite, SIGNOR; PMID 32420483]; Tyr252 [PhosphoSite, SIGNOR; PMID 32420483]; Tyr384 [PhosphoSite]; Tyr659 [PhosphoSite]; Tyr682 [PhosphoSite, SIGNOR; PMID 32420483]
- AKAP8: Tyr51 [PhosphoSite]; Tyr53 [PhosphoSite]; Tyr80 [PhosphoSite]; Tyr146 [PhosphoSite]; Tyr150 [PhosphoSite]; Tyr152 [PhosphoSite]; Tyr154 [PhosphoSite]; Tyr170 [PhosphoSite]; Tyr311 [PhosphoSite]; Tyr436 [PhosphoSite]; Tyr539 [PhosphoSite]
- BCR: Tyr177 [HPRD, PhosphoSite, phosphoELM]
- BTK: Tyr223 [HPRD, PhosphoSite, phosphoELM]; Tyr551 [HPRD, KEA, PhosphoSite, REACH, Reactome, SIGNOR, Sparser, dbPTM, phosphoELM; PMID 11226282, 11598012, 8629002, 8630736, 10811866, 22449073, 33154951, 9052864, 9660966, 9730885, 18083107, 19369195, 9012831]
- CASP8: Tyr380 [PhosphoSite, REACH, SIGNOR; PMID 18086677, 27432652]; Tyr439 [PhosphoSite]; Tyr448 [PhosphoSite, REACH, SIGNOR; PMID 18086677]; Tyr507 [PhosphoSite]
- CBL: Tyr371 [PhosphoSite]
- CD19: Tyr409 [HPRD, KEA, PhosphoNetworks, PhosphoSite, phosphoELM; PMID 10706702, 10933394]; Tyr500 [BEL-Large-Corpus, HPRD, KEA, PhosphoNetworks, PhosphoSite, SIGNOR, phosphoELM; PMID 10933394, 10201980, 9190913, 15212693]; Tyr531 [BEL-Large-Corpus, HPRD, KEA, PhosphoNetworks, PhosphoSite, SIGNOR, phosphoELM; PMID 10933394, 16497976, 10201980, 9190913, 15212693]; Tyr532 [HPRD, PhosphoSite, phosphoELM]
- CD79A: Tyr150 [HPRD, KEA; PMID 9531288]; Tyr182 [HPRD, KEA, PhosphoNetworks; PMID 17570479, 9531288]; Tyr188 [HPRD, KEA, PhosphoNetworks, PhosphoSite, Reactome, SIGNOR, phosphoELM; PMID 9531288]
- CD79B: Tyr92 [HPRD, KEA; PMID 9531288, 8077654]; Tyr103 [HPRD, KEA; PMID 9531288, 8077654]; Tyr196 [HPRD, KEA, Reactome, SIGNOR, phosphoELM; PMID 9531288, 17570479, 8077654]; Tyr197 [HPRD, PhosphoNetworks, PhosphoSite, phosphoELM]; Tyr207 [HPRD, KEA, Reactome, phosphoELM; PMID 9531288, 8077654]; Tyr208 [HPRD, PhosphoNetworks, PhosphoSite, phosphoELM]
- CDK1: Tyr15 [HPRD, KEA, PhosphoSite, REACH, RLIMS-P, phosphoELM; PMID 10564259, 16497976, 17016520, 18452278, 18669648, 18691976, 19413330, 19415658, 19651622, 19901323, 20058876, 20068231, 8084605, 12186947, 15592455, 15964826, 16083285, 7743995, 8428596, 9001210, 9268380, 96108162, 7530044]
- CDK2: Tyr15 [REACH, RLIMS-P, SIGNOR, Sparser; PMID 8806683]
- CDK4: Tyr17 [KEA, PhosphoSite; PMID 18479465]
- CDKN1B: Tyr88 [HPRD, KEA, PhosphoSite, REACH, Reactome, SIGNOR, Sparser, phosphoELM; PMID 17254966, 17254967, 20966355, 21423214, 22988851]
- CSF2RB: Tyr466 [PhosphoSite]; Tyr468 [PhosphoSite]; Tyr822 [PhosphoSite, phosphoELM]; Tyr882 [PhosphoSite]
- CSNK2A1: Ser2 [KEA; PMID 18691976]; Tyr119 [KEA; PMID 12628006]; Ser194 [KEA; PMID 18691976]; Tyr255 [KEA, PhosphoNetworks, PhosphoSite, phosphoELM; PMID 12628006]
- DAPP1: Tyr139 [HPRD, KEA, NCI-PID, PhosphoSite, SIGNOR, phosphoELM; PMID 10880360, 17389395, 19901323, 11524430, 10770799, 11102801, 14688341]
- DOK2: Tyr271 [HPRD, KEA, PhosphoSite, phosphoELM; PMID 10428862]; Tyr299 [HPRD, KEA, PhosphoSite, phosphoELM; PMID 10428862, 16497976, 19901323]; Tyr345 [HPRD, KEA, PhosphoSite, phosphoELM; PMID 10428862]
- EGFR: Tyr1125 [REACH, SIGNOR, Sparser; PMID 22430206]
- EPOR: Tyr368 [HPRD, KEA, PhosphoNetworks, PhosphoSite, phosphoELM; PMID 10579919, 12441334]
- FCGR2A: Tyr280 [HPRD, KEA, PhosphoNetworks; PMID 8756631]; Tyr281 [HPRD, KEA, PhosphoSite, phosphoELM; PMID 8756631]; Tyr287 [HPRD, KEA, PhosphoNetworks; PMID 8756631]; Tyr288 [HPRD, KEA, PhosphoSite, Reactome, phosphoELM; PMID 8756631]; Tyr303 [HPRD, KEA, PhosphoNetworks; PMID 8756631]; Tyr304 [HPRD, KEA, PhosphoSite, Reactome, SIGNOR, phosphoELM; PMID 8756631]
- FCGR2B: Tyr272 [KEA; PMID 8756631]; Tyr273 [KEA; PMID 8756631]; Tyr291 [KEA, PhosphoNetworks; PMID 8756631]; Tyr292 [HPRD, KEA, PhosphoSite, SIGNOR, phosphoELM; PMID 8756631]
- FCGR2C: Tyr310 [KEA, PhosphoNetworks, PhosphoSite, SIGNOR, phosphoELM; PMID 8756631]
- GCSAM: Tyr80 [PhosphoSite, REACH, SIGNOR, Sparser; PMID 31362927]; Tyr86 [PhosphoSite, SIGNOR; PMID 31362927]; Tyr106 [PhosphoSite, SIGNOR; PMID 31362927]; Tyr107 [PhosphoSite, SIGNOR; PMID 31362927]; Tyr109 [PhosphoSite, phosphoELM]; Tyr128 [PhosphoSite, SIGNOR; PMID 31362927]; Tyr130 [PhosphoSite, phosphoELM]
- GLO1: Tyr136 [SIGNOR; PMID 34838714]
- HCLS1: Tyr222 [HPRD, KEA, PhosphoSite, SIGNOR, phosphoELM; PMID 10066823]; Tyr378 [HPRD, KEA, PhosphoNetworks, PhosphoSite, REACH, SIGNOR, phosphoELM; PMID 17570479, 8578591, 9104825, 96108162]; Tyr397 [HPRD, KEA, PhosphoNetworks, PhosphoSite, SIGNOR, Sparser, phosphoELM; PMID 8578591, 9104825, 9183008, 96108162, 23001182, 30537294]
- IKBKB: Tyr188 [PhosphoSite]; Tyr199 [PhosphoSite]
- IKBKG: Tyr374 [PhosphoSite, REACH, SIGNOR; PMID 23131831]
- IRF5: Tyr313 [PhosphoSite, REACH, SIGNOR, Sparser; PMID 30515152, 27521268]; Tyr335 [PhosphoSite, REACH, SIGNOR, Sparser; PMID 30515152, 27521268]
- KCND3: Tyr108 [SIGNOR; PMID 22198508]
- LASP1: Tyr171 [PhosphoSite]
- LAT2: Tyr95 [PhosphoSite]; Tyr110 [PhosphoSite]; Tyr118 [PhosphoSite]; Tyr119 [PhosphoSite]; Tyr136 [HPRD, PhosphoSite, phosphoELM]
- LPXN: Tyr72 [KEA, RLIMS-P, SIGNOR, dbPTM; PMID 17640867, 20543562]
- LY96: Tyr22 [PhosphoSite]; Tyr131 [PhosphoSite]
- LYN: Tyr397 [HPRD, KEA, PhosphoSite, RLIMS-P, Reactome, SIGNOR, phosphoELM; PMID 18088087, 18691976, 19901323, 20068231, 9171348, 10415030, 17081983, 8530369, 23422267, 27756880]; Tyr508 [PhosphoSite]
- MAP2: Tyr67 [KEA, PhosphoNetworks, PhosphoSite, phosphoELM; PMID 15536091]
- MAP4K1: Tyr381 [HPRD, KEA, PhosphoSite, SIGNOR, phosphoELM; PMID 11487585, 11514608, 17570479]
- MCM7: Tyr600 [PhosphoSite, REACH, SIGNOR; PMID 23764002, 30062004]
- NLRP3: Tyr918 [SIGNOR, Sparser; PMID 33568399, 34699250]
- NMT1: Tyr117 [KEA, PhosphoNetworks, PhosphoSite, phosphoELM; PMID 11594778]; Tyr180 [HPRD, KEA, PhosphoSite, SIGNOR, phosphoELM; PMID 11594778]
- PAG1: Tyr317 [PhosphoSite, RLIMS-P, SIGNOR, dbPTM; PMID 16920712, 17905674, 10790433, 18070987, 18083107, 19690332]; Tyr387 [SIGNOR; PMID 16920712]; Tyr417 [SIGNOR; PMID 16920712]
- PDIA3: Tyr445 [KEA, SIGNOR; PMID 8631326]; Tyr454 [KEA, SIGNOR; PMID 8631326]; Tyr467 [KEA, SIGNOR; PMID 8631326]
- PEAK1: Tyr635 [HPRD, PhosphoSite, phosphoELM]
- PLCG1: Tyr771 [HPRD, KEA, PhosphoSite, REACH, RLIMS-P, SIGNOR, phosphoELM; PMID 15144186, 16497976, 1689310, 17016520, 17389395, 20068231, 7682059, 8657103, 12601080, 15592455, 16038803, 1708307]; Tyr783 [HPRD, KEA, PhosphoSite, SIGNOR, phosphoELM; PMID 16497976, 1689310, 17016520, 17389395, 20068231, 7682059, 8657103, 8885868, 12601080, 16038803, 16126727, 16153436, 1708307]
- PLCG2: Tyr743 [KEA, PhosphoSite, phosphoELM; PMID 12181444]; Tyr753 [BEL-Large-Corpus, HPRD, KEA, PhosphoSite, SIGNOR, phosphoELM; PMID 11507089, 11606584, 12181444, 15144186, 7682059, 15212693]; Tyr759 [BEL-Large-Corpus, HPRD, KEA, PhosphoSite, SIGNOR, phosphoELM; PMID 12181444, 16497976, 19901323, 7682059, 11507089, 11606584, 14656219, 15212693]
- PPP1R8: Tyr40 [KEA; PMID 11104670]; Tyr111 [KEA; PMID 11104670]; Tyr122 [KEA; PMID 11104670]; Tyr193 [KEA; PMID 11104670]; Tyr264 [HPRD, KEA, SIGNOR, dbPTM, phosphoELM; PMID 11104670]; Tyr335 [HPRD, KEA, PhosphoNetworks, PhosphoSite, SIGNOR, phosphoELM; PMID 11104670]
- PRKCD: Tyr52 [HPRD, KEA, PhosphoSite, SIGNOR, Sparser, phosphoELM; PMID 10945993, 15302935, 15774464, 7575560, 30917487, 9692543]; Tyr64 [HPRD, KEA, PhosphoSite, phosphoELM; PMID 10945993, 15302935, 7575560]; Tyr155 [HPRD, KEA, PhosphoSite, phosphoELM; PMID 10945993, 15302935, 15774464, 7575560]; Tyr187 [HPRD, KEA, PhosphoSite, phosphoELM; PMID 10945993, 15302935, 7575560, 96421649]; Tyr567 [HPRD, KEA, PhosphoSite, SIGNOR; PMID 10945993, 7575560, 11812791]
- PTEN: Tyr240 [HPRD, PhosphoSite, phosphoELM]
- PTGS2: Tyr120 [PhosphoSite, SIGNOR; PMID 24970799]
- PTPN6: Tyr536 [PhosphoSite, Sparser; PMID 28811476, 30941127, 31057544]; Tyr564 [HPRD, KEA, PhosphoSite, REACH, SIGNOR, Sparser, dbPTM; PMID 10488096, 10574931, 12468540, 8114715, 8692915, 14699166, 14757045, 17570479, 30116247, 32637990, 18083107, 19690332]; Tyr566 [KEA; PMID 10488096, 10574931, 12468540, 14699166, 14757045, 8114715, 8692915]
- RGS16: Tyr168 [HPRD, KEA, PhosphoSite, SIGNOR, phosphoELM; PMID 11602604, 12588871]; Tyr177 [BEL-Large-Corpus, HPRD, KEA, PhosphoSite, phosphoELM; PMID 11602604, 12588871, 15212693]
- RMDN3: Tyr176 [PhosphoSite, REACH; PMID 21513978]
- SLAMF1: Tyr327 [BEL-Large-Corpus, HPRD, KEA, PhosphoNetworks, PhosphoSite, SIGNOR, Sparser, phosphoELM; PMID 11806999, 15315965, 15212693]
- SLC4A1: Tyr8 [HPRD, KEA, PhosphoNetworks, PhosphoSite, phosphoELM; PMID 10942405, 1998697, 2065070]; Tyr21 [HPRD, KEA, PhosphoNetworks, PhosphoSite, phosphoELM; PMID 10942405, 1998697, 2065070]; Tyr359 [HPRD, KEA, PhosphoNetworks, PhosphoSite, SIGNOR, phosphoELM; PMID 10942405, 2065070]; Tyr904 [HPRD, KEA, PhosphoNetworks, PhosphoSite, SIGNOR, phosphoELM; PMID 10942405, 2065070]
- SLCO1B1: Tyr645 [PhosphoSite]
- SNCA: Tyr125 [HPRD, NCI-PID, PhosphoSite, phosphoELM; PMID 11162638, 11744621, 12096713, 11078745]
- SOCS1: Tyr80 [PhosphoSite, SIGNOR; PMID 31101761]
- STAT5A: Tyr694 [BEL-Large-Corpus, HPRD, KEA, PhosphoSite, phosphoELM; PMID 11413148, 11641791, 17081983, 7925280, 8617237, 15212693]
- SYK: Tyr131 [HPRD, KEA; PMID 9820500]; Tyr323 [KEA, PhosphoSite, REACH, Sparser, dbPTM; PMID 9820500, 25045209, 17389395, 18083107, 19369195, 21469132]; Tyr348 [KEA, PhosphoSite; PMID 8657103]; Tyr352 [KEA, PhosphoSite, REACH, Sparser; PMID 8657103, 24547708]; Tyr525 [PhosphoSite]; Tyr526 [PhosphoSite]
- TRIM28: Tyr449 [PhosphoSite]; Tyr458 [PhosphoSite]; Tyr517 [PhosphoSite]
- TRPV4: Tyr253 [HPRD, KEA, phosphoELM; PMID 12538589]
- WAS: Tyr291 [HPRD, PhosphoSite, SIGNOR, phosphoELM; PMID 17890224]
- YY1: Tyr8 [PhosphoSite, SIGNOR; PMID 26198631]; Tyr254 [PhosphoSite, SIGNOR; PMID 26198631]; Tyr383 [PhosphoSite, SIGNOR; PMID 26198631]